# Pyruvate dehydrogenase E1 component subunit beta, mitochondrial (gene PDHB, UniProt P11966, BMDBP01076)

Organism: Bos taurus
Type: enzyme
EC: 1.2.4.1
General function: Energy production and conversion
Specific function: The pyruvate dehydrogenase complex catalyzes the overall conversion of pyruvate to acetyl-CoA and CO(2), and thereby links the glycolytic pathway to the tricarboxylic cycle.

## Reactions
Pyruvic acid + Coenzyme A + NAD => Acetyl-CoA + Carbon dioxide + NADH
Pyruvic acid + Lipoamide => S-Acetyldihydrolipoamide-E + Carbon dioxide
Pyruvic acid => Acetyl-CoA

## Associated metabolites
Pyruvic acid; Thiamine pyrophosphate